Rreb1: innate immunity interactions
Curated in InnateDB. Organism: Mus musculus.

Rreb1 interacts with Tal1 (physical association; Rreb1 dna). chromatin immunoprecipitation assay, hematopoietic progenitor cell, hematopoietic cell line, PMID 19346495